PELO:HBS1L and ABCE1 dissociate a ribosome on a non-stop mRNA

Organism: Homo sapiens
Source: Reactome R-HSA-9954714

Non-stop mRNAs (mRNAs that lack a stop codon) result in ribosomal stalls proximal to the 3' end of the mRNA, which are resolved by a distinct pathway. In this case, a complex comprising PELO, a paralog of the ribosome release factor eRF1, and HBS1L:GTP, a paralog of the ribosome release factor eRF3:GTP, binds the stalled ribosome near the subunit interface and the mRNA entry site (Shao et al. 2013, and inferred from human PELO:HBS1L and rabbit ribosomes in Pisareva et al. 2011, inferred from yeast homologs DOM34:HBS1 in Shoemaker et al. 2010, Tsuboi et al. 2012, Guydosh and Green 2014, reviewed in Franckenberg et al. 2012). PELO:HBS1L preferentially acts on ribosomes that are bound to mRNAs that have fewer than 12 nucleotides extending 3' of the ribosomal P site (Pisareva et al. 2011).
HBS1L hydrolyzes GTP and dissociates from PELO and the ribosome, exposing a site on PELO to which ABCE1 binds. ABCE1 then hydrolyzes ATP to cause a conformational change that splits the ribosome into 40S and 60S subunits (Shao et al. 2013, Shao and Hegde 2014, and inferred from the yeast homologs DOM34:HBS1 and archaeal homologs in Becker et al. 2012, inferred from the yeast homologs in Saito et al. 2013). ABCE1 and possibly the mRNA remain bound to the 40S ribosomal subunit, while the peptidyl-tRNA remains bound to the 60S ribosomal subunit as in the ASCC-mediated rescue pathway (Becker et al. 2012, reviewed in Franckenberg et al. 2012).
Evidence (PubMed): 23685075, 21448132, 22358840, 25132172, 23031510, 20947765, 22503425, 24581494

Parent pathway: Ribosome-associated quality control

Steps in order:

Reaction 1: PELO:HBS1L-1:GTP binds 80S ribosome:non-stop mRNA:peptidyl-tRNA with nascent peptide
Equation: 80S Ribosome:non-stop mRNA:peptidyl-tRNA with elongating peptide + PELO:HBS1L-1:GTP => PELO:HBS1L-1:GTP:80S ribosome:non-stop mRNA:peptidyl-tRNA with nascent peptide
Location: cytosol
The PELO:HBS1L:GTP (Pelota:HBS1:GTP) complex binds a ribosome that is stalled at the 3' end of a mRNA (Shao et al. 2013, and inferred from human PELO:HBS1L and rabbit ribosomes in Pisareva et al. 2011, inferred from yeast homologs DOM34:HBS1 in Shoemaker et al. 2010, Tsuboi et al. 2012, Guydosh and Green 2014, reviewed in Franckenberg et al. 2012). PELO is a paralog of the ribosome release factor eRF1 and HBS1L is a paralog of the ribosome release factor eRF3, which binds and hydrolyzes GTP (reviewed in Franckenberg et al. 2012).
Where:
  80S Ribosome:non-stop mRNA:peptidyl-tRNA with elongating peptide = complex of peptidyl-tRNA with elongated peptide, 80S ribosome, mRNA that does not contain a stop codon downstream of a start codon
  80S ribosome = complex of 60S ribosomal complex, 40S ribosomal complex
  60S ribosomal complex = complex of RPL29, RPL10A, RPL38, RPL27, RPL23, 5S rRNA (V00589), RPL37, RPL8, RPL34, RPL7, 28S rRNA (M11167), 5.8S rRNA (J01866), RPL3,RPL3L, RPL12, RPL18A, RPL17, RPL14, RPL19, RPL31, RPL24, RPL10,RPL10L, RPL35A, RPL11, RPL9, RPL21, RPL7A, RPL36, RPL6, RPL27A(2-148), RPL32, RPLP1, RPL26,RPL26L1, RPL13A, RPL36A,RPL36AL, RPL23A, RPL5, RPL28, RPL40 (UBA52), RPL18, RPL35, RPL15, RPL37A, RPL4, RPL22,RPL22L1, RPL13, RPL30, RPL41, RPLP0, RPLP2, RPL39,RPL39L
  RPL3,RPL3L = any of RPL3, RPL3L
  RPL10,RPL10L = any of RPL10, RPL10L
  RPL26,RPL26L1 = any of RPL26, RPL26L1
  RPL36A,RPL36AL = any of RPL36A, RPL36AL
  RPL22,RPL22L1 = any of RPL22, RPL22L1
  RPL39,RPL39L = any of RPL39, RPL39L
  40S ribosomal complex = complex of RPS13, RPS14, RPS7, RPS3, RPS20, RPS29, RPS18, RPS26, RPS19, RPS8, RPS12, RPS27A(77-156), RPS15A, RPS21, RPS28, FAU, RPS24, RPS6, RPS25, RPS4X,RPS4Y1,RPS4Y2, RPS9, RPS23, RPS5, RPS17, RPS16, RPS3A, RPS27,RPS27L, 18S rRNA (X03205), RPS15, RPSA, RPS11, RPS10, RPS2(1-293)
  RPS4X,RPS4Y1,RPS4Y2 = any of RPS4X, RPS4Y1, RPS4Y2
  RPS27,RPS27L = any of RPS27, RPS27L
  PELO:HBS1L-1:GTP = complex of PELO, HBS1L-1:GTP
  HBS1L-1:GTP = complex of GTP, HBS1L isoform 1
  PELO:HBS1L-1:GTP:80S ribosome:non-stop mRNA:peptidyl-tRNA with nascent peptide = complex of 80S Ribosome:non-stop mRNA:peptidyl-tRNA with elongating peptide, PELO:HBS1L-1:GTP
Evidence (PubMed): 21448132, 22358840, 23031510, 20947765, 22503425, 24581494
Next: step 2

Reaction 2: ABCE1:ATP binds PELO:HBS1L-1:GTP:80S ribosome:non-stop mRNA:peptidyl-tRNA with nascent peptide and HBS1L-1:GDP is released
Equation: ABCE1:ATP + PELO:HBS1L-1:GTP:80S ribosome:non-stop mRNA:peptidyl-tRNA with nascent peptide => HBS1L-1:GDP + Pi + ABCE1:ATP:PELO:80S Ribosome:non-stop mRNA:peptidyl-tRNA with elongating peptide
Location: cytosol
Catalysed by: PELO:HBS1L-1:GTP:80S ribosome:non-stop mRNA:peptidyl-tRNA with nascent peptide, GTPase activity (active unit: HBS1L isoform 1) (EC 3.6.5.-)
HBS1L, a paralog of eRF3, hydrolyzes GTP, causing HBS1L:GDP to dissociate from the stalled 80S ribosome (Shao et al. 2013, and inferred from human PELO:HBS1L and ABCE1 and rabbit ribosomes in Pisareva et al. 2011. reviewed in Franckenberg et al. 2012). The dissociation exposes a surface on PELO for ABCE1 to bind and allows the central domain of PELO to move towards the peptidyl-tRNA in P site of the 80S ribosome (reviewed in Franckenberg et al. 2012).
Where:
  ABCE1:ATP = complex of ABCE1, 2 ATP
  HBS1L-1:GDP = complex of HBS1L isoform 1, GDP
  ABCE1:ATP:PELO:80S Ribosome:non-stop mRNA:peptidyl-tRNA with elongating peptide = complex of 80S Ribosome:non-stop mRNA:peptidyl-tRNA with elongating peptide, ABCE1:ATP, PELO
Evidence (PubMed): 21448132, 22358840, 23031510
Next: step 3

Reaction 3: ABCE1:PELO:80S Ribosome:non-stop mRNA:peptidyl-tRNA with elongating peptide dissociates yielding ABCE1:40S ribosomal subunit, PELO, and 60S ribosomal subunit:peptidyl-tRNA with nascent peptide
Equation: ABCE1:ATP:PELO:80S Ribosome:non-stop mRNA:peptidyl-tRNA with elongating peptide => 60S ribosomal subunit:peptidyl-tRNA with nascent peptide + ABCE1:ADP:40S ribosomal subunit + 2 Pi + PELO
Location: cytosol
Catalysed by: ABCE1:ATP:PELO:80S Ribosome:non-stop mRNA:peptidyl-tRNA with elongating peptide, ATP hydrolysis activity (active unit: ABCE1) (EC 3.6.1.3)
ABCE1 bound to PELO near the P site of the 80S ribosome hydrolyzes ATP, causing dissociation of the 80S ribosome into 40S and 60S ribosomal subunits (Shao et al. 2013, Shao and Hegde 2014, and inferred from the yeast homologs DOM34:HBS1 and archaeal homologs in Becker et al. 2012, inferred from the yeast homologs in Saito et al. 2013). Cryo-EM structures of archaeal homologs indicate that ABCE1 remains associated with the 40S ribosomal subunit (Becker et al. 2012, reviewed in Franckenberg et al. 2012). The dissociated 60S subunit still carries the peptidyl-tRNA at the P site.
Where:
  60S ribosomal subunit:peptidyl-tRNA with nascent peptide = complex of peptidyl-tRNA with elongated peptide, 60S ribosomal complex
  ABCE1:ADP:40S ribosomal subunit = complex of 40S ribosomal complex, ABCE1:ADP
  ABCE1:ADP = complex of 2 ADP, ABCE1
Evidence (PubMed): 23667253, 22358840, 25132172, 23031510

Genes (95): ABCE1, FAU, HBS1L, J01866, M11167, PELO, RPL10, RPL10A, RPL10L, RPL11, RPL12, RPL13, RPL13A, RPL14, RPL15, RPL17, RPL18, RPL18A, RPL19, RPL21, RPL22, RPL22L1, RPL23, RPL23A, RPL24, RPL26, RPL26L1, RPL27, RPL27A, RPL28, RPL29, RPL3, RPL30, RPL31, RPL32, RPL34, RPL35, RPL35A, RPL36, RPL36A, RPL36AL, RPL37, RPL37A, RPL38, RPL39, RPL39L, RPL3L, RPL4, RPL41, RPL5, RPL6, RPL7, RPL7A, RPL8, RPL9, RPLP0, RPLP1, RPLP2, RPS10, RPS11, RPS12, RPS13, RPS14, RPS15, RPS15A, RPS16, RPS17, RPS18, RPS19, RPS2, RPS20, RPS21, RPS23, RPS24, RPS25, RPS26, RPS27, RPS27A, RPS27L, RPS28, RPS29, RPS3, RPS3A, RPS4X, RPS4Y1, RPS4Y2, RPS5, RPS6, RPS7, RPS8, RPS9, RPSA, UBA52, V00589, X03205